Text mining of the figure suggests these Homo sapiens genes: DAND5, GPI, NLRP1

Caption: The different steps of the synthesis and transport of a GPI-anchored protein in yeasts or fungi. The first steps of GPI anchor biosynthesis occur in the ER or at its surface: synthesis of the GPI core structure and translation through the ER membrane of the future GpiP. The subsequent attachment of the protein onto the GPI anchor takes place in the ER lumen. Then the GpiPs follow the secretory pathway to be presented at the cell surface. The particularity of some fungi is an additional step in which the GPI anchor is cleaved after the glucosamine and the protein with the remnant part of the anchor is directed to the cell wall and covalently linked to β-1,6-glucan.
Paper: Comprehensive Analysis of Glycosylphosphatidylinositol-Anchored Proteins in Candida albicans . Mathias L. Richard, et al. Eukaryot Cell. 2007 Feb;6(2):119-133. PMC1797948, FIG. 4
Pathway figure: The different steps of the synthesis and transport of a GPI-anchored protein in yeasts or fungi
